MNXR144376: primary-amine oxidase

Reaction: butanal + NH4(+) + H2O2 = O2 + butylamine + H2O
Mass and charge balanced.
Compounds:
- butanal (MNXM1017; chebi:15743), C4H8O, charge 0, SMILES CCCC=O
- NH4(+) (MNXM729302; chebi:28938), H4N, charge 1, SMILES [H][N+]([H])([H])[H]
- H2O2 (MNXM732620; chebi:16240), H2O2, charge 0, SMILES [H]OO[H]
- O2 (MNXM735438; chebi:15379), O2, charge 0, SMILES O=O
- butylamine (MNXM739747; chebi:195458), C4H12N, charge 1, SMILES CCCC[NH3+]
- H2O (WATER; mnx:WATER), H2O, charge 0, SMILES [H]O[H]
EC numbers: 1.4.3.21 (primary-amine oxidase)

The same reaction in each source database:
- SABIO-RK 12693: H2O + O2 + Butylamine = NH3 + H2O2 + Butanal
